MNXR206226: reaction in the MetaNetX namespace

Reaction: 1-Arachidonoyl-Glycero-3-Phosphocholine + R total 2 position = Phosphatidylcholine + H2O
Not balanced or not checked.

The same reaction in each source database:
- VMH PCHOLAR_HSPLA2: Water + Phosphatidylcholine => h + R total 2 position + 1-Arachidonoyl-Glycero-3-Phosphocholine
